# phenylalanine 3-monooxygenase
EC 1.14.16.7
Class: Oxidoreductases > Acting on paired donors, with incorporation or reduction of molecular oxygen > With reduced pteridine as one donor, and incorporation of one atom of oxygen into the other donor
Systematic name: L-phenylalanine,tetrahydropteridine:oxygen oxidoreductase (3-hydroxylating)
Also called: PacX; phenylalanine 3-hydroxylase

## Reaction
- L-phenylalanine + a 5,6,7,8-tetrahydropteridine + O2 = 3-hydroxy-L-phenylalanine + a 4a-hydroxy-5,6,7,8-tetrahydropteridine

## Reactions in KEGG
- L-Phenylalanine + Tetrahydrobiopterin + Oxygen <=> 3-Hydroxy-L-phenylalanine + 4a-Hydroxytetrahydrobiopterin (R10729)
- L-Phenylalanine + Tetrahydropteridine + Oxygen <=> 3-Hydroxy-L-phenylalanine + 4a-Hydroxy-5,6,7,8-tetrahydropteridine (R12543)

## Substrates
- L-phenylalanine; 5,6,7,8-tetrahydropteridine; O2

## Products
- 3-hydroxy-L-phenylalanine; 4a-hydroxy-5,6,7,8-tetrahydropteridine

## Comment
- The enzyme, characterized from the bacterium Streptomyces coeruleorubidus, forms 3-hydroxy-L-phenylalanine (i.e. m-L-tyrosine), which is one of the building blocks in the biosynthesis of the uridyl peptide antibiotics pacidamycins. The 4a-hydroxytetrahydropteridine formed can dehydrate to 6,7-dihydropteridine, both spontaneously and by the action of EC 4.2.1.96, 4a-hydroxytetrahydrobiopterin dehydratase. The 6,7-dihydropteridine must be enzymically reduced back to tetrahydropteridine, by EC 1.5.1.34, 6,7-dihydropteridine reductase, before it slowly rearranges into the more stable but inactive compound 7,8-dihydropteridine.

## Orthologs
- phenylalanine 3-monooxygenase (pacX, K03393)

## History
- EC 1.14.16.7 created 2014, modified 2019

## References
- Zhang W et al. Identification of phenylalanine 3-hydroxylase for meta-tyrosine biosynthesis. Biochemistry 50:5401-3 (2011) PMID:21615132
